Organism: Macaca fascicularis (Crab-eating macaque) (Cynomolgus monkey)

Member: Steroid 17-alpha-hydroxylase/17,20 lyase, gene CYP17A1, UniProt Q2XVA1, EC 1.14.14.19, 1.14.14.32
  a C21-steroid + reduced [NADPH--hemoprotein reductase] + O2 => a 17alpha-hydroxy-C21-steroid + oxidized [NADPH--hemoprotein reductase] + H2O + H(+) [RHEA:65760]
  progesterone + reduced [NADPH--hemoprotein reductase] + O2 => 17alpha-hydroxyprogesterone + oxidized [NADPH--hemoprotein reductase] + H2O + H(+) [RHEA:46308]
  pregnenolone + reduced [NADPH--hemoprotein reductase] + O2 => 17alpha-hydroxypregnenolone + oxidized [NADPH--hemoprotein reductase] + H2O + H(+) [RHEA:50236]
  17alpha-hydroxyprogesterone + reduced [NADPH--hemoprotein reductase] + O2 => androst-4-ene-3,17-dione + acetate + oxidized [NADPH--hemoprotein reductase] + H2O + 2 H(+) [RHEA:14753]
  17alpha-hydroxyprogesterone + reduced [NADPH--hemoprotein reductase] + O2 => 16alpha,17alpha-dihydroxyprogesterone + oxidized [NADPH--hemoprotein reductase] + H2O + H(+) [RHEA:53216]
  16alpha,17alpha-dihydroxyprogesterone + reduced [NADPH--hemoprotein reductase] + O2 => 6beta,16alpha,17alpha-trihydroxyprogesterone + oxidized [NADPH--hemoprotein reductase] + H2O + H(+) [RHEA:53220]
  17alpha-hydroxypregnenolone + reduced [NADPH--hemoprotein reductase] + O2 => 3beta-hydroxyandrost-5-en-17-one + acetate + oxidized [NADPH--hemoprotein reductase] + H2O + 2 H(+) [RHEA:50244]
  16alpha,17alpha-dihydroxypregnenolone + reduced [NADPH--hemoprotein reductase] + O2 => 3beta,16alpha-dihydroxy-androst-5-en-17-one + acetate + oxidized [NADPH--hemoprotein reductase] + H2O + 2 H(+) [RHEA:53224]
  3beta-hydroxyandrost-5-en-17-one + reduced [NADPH--hemoprotein reductase] + O2 => 3beta,16alpha-dihydroxy-androst-5-en-17-one + oxidized [NADPH--hemoprotein reductase] + H2O + H(+) [RHEA:47220]
  androst-4-ene-3,17-dione + reduced [NADPH--hemoprotein reductase] + O2 => 16alpha-hydroxyandrost-4-ene-3,17-dione + oxidized [NADPH--hemoprotein reductase] + H2O + H(+) [RHEA:53228]
  Cofactors: heme
  Regulation: Regulated predominantly by intracellular cAMP levels. The 17,20-lyase activity is stimulated by cytochrome b5, which acts as an allosteric effector increasing the Vmax of the lyase activity.
  Location: Endoplasmic reticulum membrane. Microsome membrane
  Evidence for the pathway: by similarity

Pathway: glucocorticoid biosynthesis (steroid biosynthesis) in Macaca fascicularis (Crab-eating macaque) (Cynomolgus monkey).
